ITPR2 (inositol 1,4,5-trisphosphate receptor, type 2)
Signalling relations curated in SPIKE. Organism: Homo sapiens.

Member of: ITPRs (family)
Upstream: MYC inhibits (-) ITPR2 by transcription regulation. MYC putative target genes [Zeller 2006, PMID 17093053]
Interacts with: TRPC4 (Y2H) [PMID 11163362]; BANK1 [PMID 11782428]